# mmu-miR-128-1-5p

Organism: Mus musculus
Source: miRTarBase
Content: experimentally tested microRNA to target interactions; genes are those of the organism named

Repressed targets with strong evidence (1):
- Cdkn1a (cyclin dependent kinase inhibitor 1A): Luciferase reporter assay, Western blotting, qRT-PCR (site UCGAAGCACUUAGUGGGUCUGGCCCCAA); PMID 35845581
